PLB1 (phospholipase B1)
Signalling relations curated in SPIKE. Organism: Homo sapiens.

- Interacts with: DMPK [PMID 15598648]